MNXR185555: reaction in the MetaNetX namespace

Reaction: (-)-deoxypodophyllotoxin + Reduced flavin + O2 = (-)-epipodophyllotoxin + Flavin + H2O
Not balanced or not checked.
Compounds:
- (-)-deoxypodophyllotoxin (MNXM11338; chebi:4429), C22H22O7, charge 0, SMILES COC1=CC([C@@H]2C3=CC4=C(C=C3C[C@H]3COC(=O)[C@@H]32)OCO4)=CC(OC)=C1OC
- Reduced flavin (MNXM728242; seedM:cpd21035), C12H11N4O2*, charge 0, SMILES [*]N1C2=CC(C)=C(C)C=C2NC2C(=O)NC(=O)N=C21
- O2 (MNXM735438; chebi:15379), O2, charge 0, SMILES O=O
- (-)-epipodophyllotoxin (MNXM165253; metacycM:CPD-18758), C22H22O8, charge 0, SMILES COC1=CC([C@@H]2C3=C(C=C4OCOC4=C3)[C@@H](O)[C@H]3COC(=O)[C@H]23)=CC(OC)=C1OC
- Flavin (MNXM729101; seedM:cpd11630), C12H9N4O2*, charge 0, SMILES [*]N1C2=CC(C)=C(C)C=C2N=C2C(=O)NC(=O)N=C21
- H2O (WATER; mnx:WATER), H2O, charge 0, SMILES [H]O[H]

The same reaction in each source database:
- ModelSEED rxn44130: O2 + Deoxypodophyllotoxin + Reduced flavin = H2O + H+ + Flavin + (-)-epipodophyllotoxin
